One subsystem of iYS1720, a genome-scale metabolic model of Salmonella pan-reactome: 11 reactions and 36 genes.

1. Acetate kinase, EC 2.7.2.15, 2.7.2.1
   Acetate + ATP <-> Acetyl phosphate + ADP  (cytosol)
   Genes: TdcD or AckA or PurT

2. Phosphotransacetylase, EC 2.3.1.8
   Acetyl-CoA + Phosphate <-> Acetyl phosphate + CoA  (cytosol)
   Genes: Pta or EutD

3. Acetyl-CoA synthetase, EC 6.2.1.1
   Acetate + ATP + CoA -> Acetyl-CoA + AMP + Diphosphate  (cytosol)
   Genes: Acs

4. Acetaldehyde dehydrogenase (acetylating), EC 1.2.1.10
   Acetaldehyde + CoA + NAD+ <-> Acetyl-CoA + H+ + NADH  (cytosol)
   Genes: AdhE or EutE

5. D-lactate dehydrogenase, EC 1.1.1.28
   D-Lactate + NAD+ <-> H+ + NADH + Pyruvate  (cytosol)
   Genes: Dld or LdhA

6. Pyruvate formate lyase, EC 2.3.1.54
   CoA + Pyruvate -> Acetyl-CoA + Formate  (cytosol)
   Genes: (PflA and PflB) or (PflA and TdcE) or (PflD and PflC) or (PflF and PflE)

7. Formate-hydrogen lyase
   Formate + H+ -> CO2 + Hydrogen  (cytosol)
   Genes: FdhF and (HycG and HycF and HycE and HycD and HycC and HycB) Closed in the default model.

8. Pyruvate flavodoxin oxidoreductase, EC 1.2.7.-, 1.2.7.1
   CoA + Flavodoxin (oxidized) - obsolete + H+ + Pyruvate -> Acetyl-CoA + CO2 + Flavodoxin (reduced) - obsolete  (cytosol)
   Genes: (FldA and NifJ) or (FldB and NifJ)

9. Oxaloacetate decarboxylase, EC 4.1.1.3, 1.1.1.38, 1.1.1.40
   H+ + Oxaloacetate -> CO2 + Pyruvate  (cytosol)
   Genes: Eda

10. Alcohol dehydrogenase (ethanol), EC 1.1.1.71, 1.1.1.1
   Ethanol + NAD+ <-> Acetaldehyde + H+ + NADH  (cytosol)
   Genes: None or AdhP or AdhE or EutG

11. Oxaloacetate decarboxylase sodium pump
   H+ [cytosol] + 2 Sodium [cytosol] + Oxaloacetate [cytosol] -> CO2 [cytosol] + 2 Sodium [periplasm] + Pyruvate [cytosol]
   Genes: (None or OadB or STM0766) and (None or OadA) and (None or OadG or STM0768)

Subsystem: Pyruvate Metabolism